TMEM74B (Homo sapiens): relations recorded in Comparative Toxicogenomics Database
This database curates links between chemicals and genes. Its gene-to-gene pairs are inferred by rule, often only because both genes are linked to the same chemical, so the cited papers may not show a direct effect.

TMEM74B has its expression controlled by NOG [PMID 27188386].
TMEM74B is affected by Arsenic [PMID 25304211]; N(alpha)-methyl-L-tryptophan [PMID 31054353]; Resveratrol [PMID 23557933]; acrylamide [PMID 32763439]; aflatoxin B1 [PMID 27153756]; aristolochic acid A [PMID 33212167]; benzo[a]pyrene [PMID 27901495]; birabresib [PMID 35486664]; bisphenol F [PMID 31601247]; cisplatin [PMID 27392435]; copper(II) sulfate [PMID 19549813]; cyclosporin A [PMID 25562108, 27989131]; dioxygen [PMID 24403227, 26516004]; dorsomorphin [PMID 27188386]; entinostat [PMID 27188386]; paracetamol [PMID 29067470]; silicon dioxide [PMID 25895662]; sunitinib [PMID 31533062]; thimerosal [PMID 27188386]; urethane [PMID 28818685]; valproic acid [PMID 25979313, 26272509, 27188386]; zoledronic acid [PMID 24714768].